Relations of Homo sapiens 3-oxohexanoyl-CoA(4-) in HumanCyc, through Pathway Commons
Pathway Commons derived these pairs by rule from the database's reactions. Any PMIDs belong to those reactions, and may not test the pair.

3-oxohexanoyl-CoA(4-) is produced from acetyl-CoA(4-); butyryl-CoA(4-).